ubiquitin conjugation factor E4 B
KEGG ortholog K10597
Symbol: UBE4B, UFD2
EC: 2.3.2.27

[Pathways]
  Ubiquitin mediated proteolysis (map04120)
  Protein processing in endoplasmic reticulum (map04141)

[Functional classification]
  KEGG Orthology (KO) > Brite Hierarchies > Protein families: genetic information processing > Ubiquitin system
  Enzymes > 2. Transferases > 2.3  Acyltransferases > 2.3.2  Aminoacyltransferases > 2.3.2.27  RING-type E3 ubiquitin transferase
  Ubiquitin system > Ubiquitin ligases (E3) > U-box type E3

[Genes in model organisms]
  Homo sapiens (human): UBE4B
  Mus musculus (house mouse): Ube4b
  Drosophila melanogaster (fruit fly): Ube4B
  Caenorhabditis elegans (nematode): ufd-2
  Saccharomyces cerevisiae (budding yeast): UFD2
  Arabidopsis thaliana (thale cress): AT5G15400
  Rattus norvegicus (rat): Ube4b
  Danio rerio (zebrafish): ube4b
  Schizosaccharomyces pombe (fission yeast): ufd2
  Oryza sativa japonica (Japanese rice): 4333165

[References]
  Liu C et al. Ubiquitin chain elongation enzyme Ufd2 regulates a subset of Doa10 substrates. J Biol Chem 285:10265-72 (2010) doi:10.1074/jbc.M110.110551
